DNA recombination
Organism: Homo sapiens
Source: UniProt keyword, keyword

Members (90):
113, ACTL6A, ACTR5, ACTR8, ANKRD31, APEX1, APEX2, BRCA1, BRCA2, DCLRE1C, EID3, EME1, EME2, ERVK-10, ERVK-11, ERVK-19, ERVK-25, ERVK-6, ERVK-7, ERVK-8, H2AX, HDAC10, HDGFL2, HERVK, HMGB1, HMGB2, HROB, IHO1, INO80, INO80B, INO80C, INO80D, INO80E, KIN, LIG1, LIG3, LIG4, MCRS1, MEI4, MND1, MORF4L1, MUS81, NFRKB, NONO, NSMCE1, NSMCE2, NSMCE3, NSMCE4A, O00370, PAGR1
PALB2, PAXIP1, PIF1, POGZ, POLM, PRKDC, PSMC3IP, RAD51, RAD51AP1, RAD51B, RAD51C, RAD51D, RAD52, RAG1, RAG2, REC114, RPA1, RPA2, RPA3, RUVBL1, RUVBL2, SETX, SFPQ, SIX6OS1, SLX1B, SLX4, SMC5, SMC6, SPIDR, SWSAP1, TFPT, THAP9, UCHL5, XRCC2, XRCC3, XRCC4, XRCC5, XRCC6, YY1, ZSWIM7